Glycerophospholipid metabolism
Source: KEGG, through Pathway Commons. Organism: Homo sapiens.
Linked maps: Ether lipid metabolism; Glycerolipid metabolism; Glycine, serine and threonine metabolism; Glycosylphosphatidylinositol(GPI)-anchor biosynthesis; Inositol phosphate metabolism
The pairs below are inferred automatically from reactions and complexes. Any citations are for those, not for the pair itself.

Relations between its molecules:
- Each of ACHE, BCHE catalyses a step that precedes the step catalysed by CHAT, PHOSPHO1, PLD1, PTDSS1; CHKA [PMID 17007874].
- ADPRM catalyses a step that precedes the step catalysed by CDIPT, CEPT1, CHPT1, CRLS1, GPAT3, GPD1L, GPD2, PGS1, SELENOI.
- CDIPT catalyses a step that precedes the step catalysed by CDS1, CEPT1, CHPT1, SELENOI; CRLS1, PGS1 [PMID 2425833, 10799718].
- CDS1 catalyses a step that precedes the step catalysed by CDIPT [PMID 2425833, 3718705, 8110188, 9115637, 9407135]; CRLS1 [PMID 9115637, 10799718, 16457353]; PCYT1A, PLD1, PLPP3; PGS1 [PMID 9115637, 10799718].
- CEPT1 catalyses a step that precedes the step catalysed by CDIPT [PMID 2425833]; CHKA, CRLS1, JMJD7-PLA2G4B, LPCAT4, PCYT1A, PGS1, PHOSPHO1, PISD, PLA2G12B, PLA2G2C, PLPP3; LCAT, PLA2G10, PLA2G12A, PLA2G2D, PLA2G2E, PLA2G2F, PLA2G3, PLA2G5, PLB1 [PMID 10191259]; PEMT [PMID 3057511, 10100195, 10191259, 10893425, 11420179, 12216837 and 2 more]; PLA2G1B [PMID 6352085, 10191259, 14998370]; PLA2G2A [PMID 1904318, 2925608, 2925633, 8083230, 9272153, 9417066 and 19 more]; PLA2G4A [PMID 1904318, 2002059, 2925608, 2925633, 3346321, 8083230 and 24 more]; PLA2G4B [PMID 1904318, 2925608, 2925633, 8083230, 9417066, 9705332 and 18 more]; PLA2G4E [PMID 2925633, 9417066, 10092647, 10191259, 10336645, 10893425 and 11 more]; PLA2G6 [PMID 1904318, 2925608, 2925633, 3346321, 8083230, 8228618 and 23 more]; PLD1 [PMID 8530346, 9140189, 9582313, 9761774, 10191259, 10893425 and 3 more]; PTDSS1 [PMID 9642289, 10191259, 10893425, 12216837, 12221122, 19014349]; PTDSS2 [PMID 9642289, 10191259, 10893425, 12216837, 12221122, 17132865 and 1 more].
- CHAT catalyses a step that precedes the step catalysed by ACHE, BCHE, GPAT3, JMJD7-PLA2G4B, LPCAT4, PLA2G10, PLA2G12A, PLA2G12B, PLA2G1B, PLA2G2A, PLA2G2C, PLA2G2D, PLA2G2E, PLA2G2F, PLA2G3, PLA2G4A, PLA2G4B, PLA2G4E, PLA2G5, PLA2G6, PLB1.
- CHKA catalyses a step that precedes the step catalysed by CEPT1, CHAT, CHPT1, PHOSPHO1, PISD, PLD1, PTDSS1, PTDSS2, SELENOI; PCYT1A [PMID 7918629, 9593753, 17007874, 19915674].
- CHPT1 catalyses a step that precedes the step catalysed by CDIPT [PMID 2425833]; CHKA, CRLS1, JMJD7-PLA2G4B, LCAT, LPCAT4, PCYT1A, PEMT, PGS1, PHOSPHO1, PISD, PLA2G10, PLA2G12A, PLA2G12B, PLA2G2C, PLA2G2D, PLA2G2E, PLA2G2F, PLA2G3, PLA2G4B, PLA2G4E, PLA2G5, PLB1, PLPP3, PTDSS2; PLA2G1B [PMID 6352085]; PLA2G2A [PMID 9272153, 9417066]; PLA2G4A [PMID 2002059, 9671731, 10191259, 10359595, 10893425, 11080672 and 7 more]; PLA2G6 [PMID 9671731, 10191259, 10359595, 10893425, 11080672, 12216837 and 6 more]; PLD1 [PMID 20359546]; PTDSS1 [PMID 19014349].
- CRLS1 catalyses a step that precedes the step catalysed by CDIPT [PMID 2425833, 10799718]; CDS1, CEPT1, CHPT1, PGS1, SELENOI.
- GNPAT catalyses a step that precedes the step catalysed by GPAT3, JMJD7-PLA2G4B, LPCAT4, PLA2G10, PLA2G12A, PLA2G12B, PLA2G1B, PLA2G2A, PLA2G2C, PLA2G2D, PLA2G2E, PLA2G2F, PLA2G3, PLA2G4A, PLA2G4B, PLA2G4E, PLA2G5, PLA2G6, PLB1.
- GPAT3 catalyses a step that precedes the step catalysed by GNPAT, GPD1L, GPD2, JMJD7-PLA2G4B, LPCAT3, LPCAT4, LPGAT1, MBOAT1, MBOAT7, PGS1, PLA2G10, PLA2G12A, PLA2G12B, PLA2G1B, PLA2G2C, PLA2G2D, PLA2G2E, PLA2G3, PLA2G4E, PLA2G5, PLA2G6, PLB1, TAFAZZIN; PLA2G2A, PLA2G2F, PLA2G4A, PLA2G4B [PMID 9212163, 9461603, 12359733, 15367102, 16495223, 16620771 and 7 more].
- GPD1L catalyses a step that precedes the step catalysed by GNPAT, GPAT3, GPD2, PGS1.
- GPD2 catalyses a step that precedes the step catalysed by GNPAT [PMID 8549872, 9459311, 11385633]; GPAT3, GPD1L, PGS1.
- Each of JMJD7-PLA2G4B, PLA2G10, PLA2G12A, PLA2G12B, PLA2G2C, PLA2G2D, PLA2G2E, PLA2G3, PLA2G5, PLB1 catalyses a step that precedes the step catalysed by CEPT1, CHPT1, GNPAT, GPAT3, LCAT, LPCAT3, LPGAT1, MBOAT1, MBOAT7, PLD1, PTDSS1, SELENOI, TAFAZZIN.
- LCAT catalyses a step that precedes the step catalysed by JMJD7-PLA2G4B, LPCAT3, LPCAT4, PLA2G10, PLA2G12A, PLA2G12B, PLA2G1B, PLA2G2A, PLA2G2C, PLA2G2D, PLA2G2E, PLA2G2F, PLA2G3, PLA2G4A, PLA2G4B, PLA2G4E, PLA2G5, PLA2G6, PLB1.
- LPCAT3 catalyses a step that precedes the step catalysed by CEPT1, CHPT1, GPAT3, JMJD7-PLA2G4B, LCAT, LPCAT4, PLA2G10, PLA2G12A, PLA2G12B, PLA2G2C, PLA2G2D, PLA2G2E, PLA2G2F, PLA2G3, PLA2G5, PLB1, SELENOI; PLA2G1B [PMID 6352085]; PLA2G2A, PLA2G4B [PMID 1904318, 2925608, 2925633, 8083230, 9417066, 9705332 and 23 more]; PLA2G4A [PMID 1904318, 2002059, 2925608, 2925633, 3346321, 8083230 and 29 more]; PLA2G4E [PMID 2925633, 9417066, 10092647, 10336645, 12359733, 15695510 and 16 more]; PLA2G6 [PMID 1904318, 2925608, 2925633, 3346321, 8083230, 8228618 and 28 more]; PLD1 [PMID 8530346, 9140189, 9582313, 9761774, 16243729, 16704971 and 6 more]; PTDSS1 [PMID 9642289, 16243729, 16704971, 16864775, 17182612, 18195019 and 3 more].
- LPCAT4 catalyses a step that precedes the step catalysed by CEPT1, CHPT1, GNPAT, GPAT3, LCAT, LPCAT3, LPGAT1, MBOAT1, MBOAT7, SELENOI, TAFAZZIN; PLD1 [PMID 8530346, 9140189, 9582313, 9761774, 16243729, 16704971 and 6 more]; PTDSS1 [PMID 9642289, 16243729, 16704971, 16864775, 17182612, 18195019 and 3 more].
- LPGAT1 catalyses a step that precedes the step catalysed by CRLS1, GPAT3, JMJD7-PLA2G4B, LPCAT4, PLA2G10, PLA2G12A, PLA2G12B, PLA2G1B, PLA2G2C, PLA2G2D, PLA2G2E, PLA2G3, PLA2G4E, PLA2G5, PLA2G6, PLB1; PLA2G2A, PLA2G2F, PLA2G4A, PLA2G4B [PMID 12359733, 15485873, 16243729, 16704971, 16864775, 18458083 and 1 more].
- MBOAT1 catalyses a step that precedes the step catalysed by CEPT1, CHPT1, GPAT3, JMJD7-PLA2G4B, LPCAT4, PISD, PLA2G10, PLA2G12A, PLA2G12B, PLA2G1B, PLA2G2C, PLA2G2D, PLA2G2E, PLA2G2F, PLA2G3, PLA2G5, PLB1, PLD1, PTDSS1, SELENOI; PEMT [PMID 3057511, 10100195, 11420179, 18195019, 18287005, 18458083 and 3 more]; PLA2G2A, PLA2G4A, PLA2G4B, PLA2G4E, PLA2G6 [PMID 2925633, 9417066, 10092647, 10336645, 12359733, 15695510 and 12 more]; PTDSS2 [PMID 9642289, 18195019, 18287005, 18458083, 18772128, 18781350 and 2 more].
- MBOAT7 catalyses a step that precedes the step catalysed by CDIPT, GPAT3, JMJD7-PLA2G4B, LPCAT4, PLA2G10, PLA2G12A, PLA2G12B, PLA2G1B, PLA2G2C, PLA2G2D, PLA2G2E, PLA2G2F, PLA2G3, PLA2G4B, PLA2G5, PLA2G6, PLB1; PLA2G2A, PLA2G4A [PMID 12359733, 18094042, 18614531, 18772128, 19019078, 20705608]; PLA2G4E [PMID 18094042, 18772128, 20705608].
- PCYT1A catalyses a step that precedes the step catalysed by CDS1, CHKA, PHOSPHO1, SELENOI; CEPT1 [PMID 226153, 7918629, 8244986, 9593753, 10191259, 10893425 and 2 more]; CHPT1 [PMID 9593753, 10191259, 10893425, 12216837, 12221122].
- PEMT catalyses a step that precedes the step catalysed by CEPT1, CHPT1, JMJD7-PLA2G4B, LPCAT4, PISD, PLA2G10, PLA2G12A, PLA2G12B, PLA2G1B, PLA2G2C, PLA2G2D, PLA2G2E, PLA2G2F, PLA2G3, PLA2G5, PLB1, PTDSS2, SELENOI; PLA2G2A, PLA2G4B [PMID 1904318, 2925608, 3057511, 8083230, 9417066, 9705332 and 14 more]; PLA2G4A, PLA2G6 [PMID 1904318, 2925608, 3057511, 3346321, 8083230, 8228618 and 19 more]; PLA2G4E [PMID 3057511, 10100195, 11420179, 15944408, 19501189, 20705608]; PLD1 [PMID 3057511, 8530346, 9140189, 9582313, 9761774, 10100195 and 1 more].
- PGS1 catalyses a step that precedes the step catalysed by CDIPT [PMID 2425833, 10799718]; CDS1, CEPT1, CHPT1, CRLS1, GPAT3, GPD1L, GPD2, SELENOI.
- PHOSPHO1 catalyses a step that precedes the step catalysed by CHAT [PMID 1339386, 10861222, 15175005]; CHKA, PCYT1A, PISD, PLD1; PTDSS1 [PMID 15175005]; PTDSS2 [PMID 15175005, 19014349].
- PISD catalyses a step that precedes the step catalysed by CEPT1, CHKA, CHPT1, JMJD7-PLA2G4B, LPCAT4, PEMT, PLA2G10, PLA2G12A, PLA2G12B, PLA2G2A, PLA2G2C, PLA2G2D, PLA2G2E, PLA2G2F, PLA2G3, PLA2G4A, PLA2G4B, PLA2G4E, PLA2G5, PLA2G6, PLB1, PLD1, PTDSS1, SELENOI; PLA2G1B [PMID 14998370]; PTDSS2 [PMID 19014349].
- PLA2G1B catalyses a step that precedes the step catalysed by CEPT1, CHPT1, GNPAT, GPAT3, LCAT, LPGAT1, MBOAT1, MBOAT7, PLD1, PTDSS1, SELENOI, TAFAZZIN; LPCAT3 [PMID 6352085].
- PLA2G2A catalyses a step that precedes the step catalysed by CEPT1, CHPT1, GNPAT, LCAT, PLD1, PTDSS1, SELENOI, TAFAZZIN; GPAT3 [PMID 9212163, 9461603, 12359733, 15367102, 16495223, 16620771 and 7 more]; LPCAT3 [PMID 1904318, 2925608, 2925633, 8083230, 9417066, 9705332 and 23 more]; LPGAT1 [PMID 12359733, 15485873, 16243729, 16704971, 16864775, 18458083 and 1 more]; MBOAT1 [PMID 2925633, 9417066, 10092647, 10336645, 12359733, 15695510 and 12 more]; MBOAT7 [PMID 12359733, 18094042, 18614531, 18772128, 19019078, 20705608].
- PLA2G2F catalyses a step that precedes the step catalysed by CEPT1, CHPT1, GNPAT, LCAT, LPCAT3, MBOAT1, MBOAT7, PLD1, PTDSS1, SELENOI, TAFAZZIN; GPAT3 [PMID 9212163, 9461603, 12359733, 15367102, 16495223, 16620771 and 7 more]; LPGAT1 [PMID 12359733, 15485873, 16243729, 16704971, 16864775, 18458083 and 1 more].
- PLA2G4A catalyses a step that precedes the step catalysed by CEPT1, CHPT1, GNPAT, LCAT, PLD1, PTDSS1, SELENOI, TAFAZZIN; GPAT3 [PMID 9212163, 9461603, 12359733, 15367102, 16495223, 16620771 and 7 more]; LPCAT3 [PMID 1904318, 2002059, 2925608, 2925633, 8083230, 9417066 and 24 more]; LPGAT1 [PMID 12359733, 15485873, 16243729, 16704971, 16864775, 18458083 and 1 more]; MBOAT1 [PMID 2925633, 9417066, 10092647, 10336645, 12359733, 15695510 and 12 more]; MBOAT7 [PMID 12359733, 18094042, 18614531, 18772128, 19019078, 20705608].
- PLA2G4B catalyses a step that precedes the step catalysed by CEPT1, CHPT1, GNPAT, LCAT, MBOAT7, PLD1, PTDSS1, SELENOI, TAFAZZIN; GPAT3 [PMID 9212163, 9461603, 12359733, 15367102, 16495223, 16620771 and 7 more]; LPCAT3 [PMID 1904318, 2925608, 2925633, 8083230, 9417066, 9705332 and 23 more]; LPGAT1 [PMID 12359733, 15485873, 16243729, 16704971, 16864775, 18458083 and 1 more]; MBOAT1 [PMID 2925633, 9417066, 10092647, 10336645, 12359733, 15695510 and 12 more].
- PLA2G4E catalyses a step that precedes the step catalysed by CEPT1, CHPT1, GNPAT, GPAT3, LCAT, LPGAT1, PLD1, PTDSS1, SELENOI, TAFAZZIN; LPCAT3 [PMID 2925633, 9417066, 10092647, 10336645, 12359733, 15695510 and 16 more]; MBOAT1 [PMID 2925633, 9417066, 10092647, 10336645, 12359733, 15695510 and 12 more]; MBOAT7 [PMID 18094042, 18772128, 20705608].
- PLA2G6 catalyses a step that precedes the step catalysed by CEPT1, CHPT1, GNPAT, GPAT3, LCAT, LPGAT1, MBOAT7, PLD1, PTDSS1, SELENOI, TAFAZZIN; LPCAT3 [PMID 1904318, 2925608, 2925633, 8083230, 9417066, 9705332 and 23 more]; MBOAT1 [PMID 2925633, 9417066, 10092647, 10336645, 12359733, 15695510 and 12 more].
- PLD1 catalyses a step that precedes the step catalysed by CDS1 [PMID 3718705, 8530346, 9115637, 9407135, 9582313, 20359546]; CEPT1, CHPT1, JMJD7-PLA2G4B, LCAT, LPCAT4, PEMT, PHOSPHO1, PISD, PLA2G12B, PLA2G2C, PLA2G3, PLA2G4E, PLA2G6, PLB1, PTDSS1, PTDSS2, SELENOI; CHAT [PMID 1339386, 8530346, 9140189, 9582313, 9761774, 9973503 and 4 more]; CHKA [PMID 8530346, 9140189, 9582313, 9761774, 9973503, 10224668 and 5 more]; PLA2G10, PLA2G12A, PLA2G1B, PLA2G2D, PLA2G2E, PLA2G5 [PMID 2925608, 7060561, 8300559, 9188469, 9973503, 10224668 and 10 more]; PLA2G2A, PLA2G2F [PMID 2925608, 7060561, 8300559, 8530346, 9140189, 9188469 and 15 more]; PLA2G4A [PMID 8530346, 9140189, 9582313, 9761774, 12359733, 17640750 and 2 more]; PLA2G4B [PMID 8530346, 9140189, 9582313, 9761774, 12359733, 20705608]; PLPP3 [PMID 20359546].
- PLPP3 catalyses a step that precedes the step catalysed by CDS1, CHPT1, PLD1; CEPT1 [PMID 10191259]; SELENOI [PMID 17132865].
- PTDSS1 catalyses a step that precedes the step catalysed by CEPT1, CHPT1, JMJD7-PLA2G4B, LCAT, LPCAT4, PHOSPHO1, PLA2G10, PLA2G12A, PLA2G12B, PLA2G1B, PLA2G2C, PLA2G2D, PLA2G2E, PLA2G2F, PLA2G3, PLA2G5, PLA2G6, PLB1, PLD1, SELENOI; CHAT [PMID 1339386, 9642289, 10861222, 19014349]; CHKA [PMID 9642289, 17007874, 19014349, 19915674]; PISD, PTDSS2 [PMID 19014349]; PLA2G2A [PMID 9272153, 9417066, 9642289, 12359733, 18614531, 19014349 and 1 more]; PLA2G4A, PLA2G4B, PLA2G4E [PMID 9642289, 12359733, 18614531, 19014349, 20705608].
- PTDSS2 catalyses a step that precedes the step catalysed by CEPT1, CHPT1, JMJD7-PLA2G4B, LPCAT4, PLA2G10, PLA2G12A, PLA2G12B, PLA2G2C, PLA2G2D, PLA2G2E, PLA2G2F, PLA2G3, PLA2G5, PLA2G6, PLB1, PLD1, SELENOI; CHKA [PMID 9642289, 11044454, 19014349, 19915674]; PEMT, PISD, PTDSS1 [PMID 19014349]; PLA2G1B [PMID 14998370, 19014349]; PLA2G2A, PLA2G4A, PLA2G4B, PLA2G4E [PMID 9642289, 12359733, 18614531, 19014349, 20705608].
- SELENOI catalyses a step that precedes the step catalysed by CDIPT [PMID 2425833]; CHKA, CRLS1, JMJD7-PLA2G4B, LCAT, LPCAT4, PCYT1A, PGS1, PHOSPHO1, PISD, PLA2G10, PLA2G12A, PLA2G12B, PLA2G2C, PLA2G2D, PLA2G2E, PLA2G2F, PLA2G3, PLA2G5, PLB1, PLD1, PLPP3, PTDSS1; PEMT [PMID 3057511, 10100195, 10191259, 10893425, 11420179, 12216837 and 2 more]; PLA2G1B [PMID 14998370, 17132865]; PLA2G2A [PMID 2925633, 9272153, 9417066, 10092647, 10191259, 10336645 and 12 more]; PLA2G4A, PLA2G4B, PLA2G4E, PLA2G6 [PMID 2925633, 9417066, 10092647, 10191259, 10336645, 10893425 and 11 more]; PTDSS2 [PMID 9642289, 10191259, 10893425, 12216837, 12221122, 17132865 and 1 more].
- TAFAZZIN catalyses a step that precedes the step catalysed by CRLS1, GPAT3, JMJD7-PLA2G4B, LPCAT4, PLA2G10, PLA2G12A, PLA2G12B, PLA2G1B, PLA2G2A, PLA2G2C, PLA2G2D, PLA2G2E, PLA2G2F, PLA2G3, PLA2G4B, PLA2G4E, PLA2G5, PLA2G6, PLB1; PLA2G4A [PMID 8083230, 9487141, 14551214, 17082194, 19416660].
- Each of Phosphatidylserine, L-serine is consumed under control of PISD, PTDSS1, PTDSS2.
- Each of S-Adenosyl-L-methionine, phosphatidyl-N-methylethanolamine, S-adenosyl-L-homocysteine is consumed under control of PEMT.
- Lecithin is consumed under control of CEPT1, CHPT1, JMJD7-PLA2G4B, LCAT, LPCAT4, PLA2G10, PLA2G12A, PLA2G12B, PLA2G1B, PLA2G2A, PLA2G2C, PLA2G2D, PLA2G2E, PLA2G2F, PLA2G3, PLA2G4A, PLA2G4B, PLA2G4E, PLA2G5, PLA2G6, PLB1, PTDSS1, SELENOI; PLD1 [PMID 1637333, 2123453, 7876145, 9797479, 9837959, 12388770 and 7 more].
- CMP is consumed under control of CDIPT, CEPT1, CHPT1, CRLS1, PGS1, SELENOI.
- 2-Lysolecithin is consumed under control of JMJD7-PLA2G4B, LPCAT3, LPCAT4, PLA2G10, PLA2G12A, PLA2G12B, PLA2G1B, PLA2G2A, PLA2G2C, PLA2G2D, PLA2G2E, PLA2G2F, PLA2G3, PLA2G4A, PLA2G4B, PLA2G4E, PLA2G5, PLA2G6, PLB1.
- PHOSPHOCHOLINE is consumed under control of CHKA, PCYT1A, PHOSPHO1.
- Lecithin is consumed under control of CEPT1, CHPT1, JMJD7-PLA2G4B, LCAT, LPCAT4, PLA2G10, PLA2G12A, PLA2G12B, PLA2G1B, PLA2G2A, PLA2G2C, PLA2G2D, PLA2G2E, PLA2G2F, PLA2G3, PLA2G4A, PLA2G4B, PLA2G4E, PLA2G5, PLA2G6, PLB1, PLD1, PTDSS1, SELENOI.
- (2R)-CDP-glycerol is consumed under control of ADPRM.
- coenzyme A is consumed under control of GPAT3.
- acetyl-CoA is consumed under control of CHAT.
- choline is consumed under control of CHAT [PMID 1339386, 10861222]; CHKA [PMID 17007874, 19915674]; PHOSPHO1, PLD1, PTDSS1.
- acetylcholine is consumed under control of ACHE [PMID 3075, 1517212, 1748670, 1909249, 11053835, 11283752 and 5 more]; BCHE [PMID 1748670, 11053835, 16020944, 18457821].
- sterol is consumed under control of LCAT.
- sn-glycerol 3-phosphate is consumed under control of GPAT3, GPD1L, GPD2, PGS1.
- ethanolamine is consumed under control of CHKA [PMID 11044454, 19915674]; PISD, PLD1, PTDSS2.
- phosphatidylethanolamine is consumed under control of CEPT1, CHPT1, SELENOI [PMID 10191259, 12221122]; JMJD7-PLA2G4B, LPCAT4, PEMT, PISD, PLA2G10, PLA2G12A, PLA2G12B, PLA2G2A, PLA2G2C, PLA2G2D, PLA2G2E, PLA2G2F, PLA2G3, PLA2G4A, PLA2G4B, PLA2G4E, PLA2G5, PLA2G6, PLB1, PLD1; PLA2G1B [PMID 14998370]; PTDSS2 [PMID 19014349].
- dihydroxyacetone phosphate is consumed under control of GNPAT, GPD1L, GPD2.
- FAD is consumed under control of GPD2 [PMID 8549872, 11385633].
- phosphatidic acid is consumed under control of CDS1, PLD1, PLPP3.
- CDP-choline is consumed under control of CEPT1, CHPT1 [PMID 10191259, 10893425, 12216837, 12221122]; PCYT1A, SELENOI.
- 2-acyl-sn-glycero-3-phosphocholine(1+) is consumed under control of JMJD7-PLA2G4B, PLA2G10, PLA2G12A, PLA2G12B, PLA2G1B, PLA2G2A, PLA2G2C, PLA2G2D, PLA2G2E, PLA2G2F, PLA2G3, PLA2G5, PLA2G6, PLB1; LPCAT4 [PMID 16243729, 16704971, 16864775, 17182612, 18195019, 18458083 and 1 more]; PLA2G4A, PLA2G4B, PLA2G4E [PMID 8083230, 15944408, 19019078, 19501189, 20705608].
- CDP-ethanolamine is consumed under control of CEPT1, CHPT1, SELENOI.
- 1-phosphatidyl-1D-myo-inositol is consumed under control of CDIPT.
- 1-acyl-sn-glycerol 3-phosphate is consumed under control of GPAT3 [PMID 9212163, 9461603, 15367102, 16495223, 16620771, 16704971 and 5 more].
- myo-inositol is consumed under control of CDIPT [PMID 2425833, 8110188, 9407135].
- Each of phosphatidylglycerol, glycerol, cardiolipin is consumed under control of CRLS1.
- O-phosphoethanolamine is consumed under control of CHKA; PHOSPHO1 [PMID 15175005].
- CTP is consumed under control of CDS1, PCYT1A.
- 1,2-diacyl-sn-glycerol is consumed under control of CEPT1, SELENOI [PMID 10191259, 10893425, 12216837, 12221122, 17132865]; CHPT1 [PMID 10191259, 10893425, 12216837, 12221122]; PLPP3.
- CDP-diacylglycerol is consumed under control of CDIPT [PMID 8110188, 9407135]; CDS1, PGS1; CRLS1 [PMID 16457353].
- acyl-CoA is consumed under control of GNPAT [PMID 8186247, 10553003]; GPAT3 [PMID 9212163, 9461603, 15367102, 16495223, 16620771, 16704971 and 5 more]; LPCAT3 [PMID 16243729, 16704971, 16864775, 17182612, 18195019, 18287005 and 4 more]; LPGAT1 [PMID 15485873, 16243729, 16704971, 16864775, 18458083]; MBOAT1 [PMID 18195019, 18287005, 18458083, 18772128, 18781350, 19351971]; MBOAT7 [PMID 18094042, 18772128]; TAFAZZIN.
- 1-acyl-sn-glycero-3-phospho-D-myo-inositol is consumed under control of MBOAT7 [PMID 18094042, 18772128].
- 2-acyl-sn-glycero-3-phosphoethanolamine is consumed under control of JMJD7-PLA2G4B, PLA2G10, PLA2G12A, PLA2G12B, PLA2G1B, PLA2G2A, PLA2G2C, PLA2G2D, PLA2G2E, PLA2G2F, PLA2G3, PLA2G4A, PLA2G4B, PLA2G4E, PLA2G5, PLA2G6, PLB1; LPCAT4 [PMID 18195019, 18287005, 18458083, 18772128, 18781350, 19351971].
- 1-acyl-sn-glycero-3-phosphoethanolamine is consumed under control of JMJD7-PLA2G4B, PLA2G10, PLA2G12A, PLA2G12B, PLA2G1B, PLA2G2A, PLA2G2C, PLA2G2D, PLA2G2E, PLA2G2F, PLA2G3, PLA2G4A, PLA2G4B, PLA2G4E, PLA2G5, PLA2G6, PLB1; LPCAT4, MBOAT1 [PMID 18195019, 18287005, 18458083, 18772128, 18781350, 19351971].
- 1-(3-sn-phosphatidyl)-sn-glycerol 3-phosphate is consumed under control of PGS1.
- 1-acyl-sn-glycero-3-phosphoserine is consumed under control of MBOAT1 [PMID 18287005, 18458083, 18772128].
- 2-monolysocardiolipin is consumed under control of TAFAZZIN.
- 1-acyl-sn-glycero-3-phosphoglycerol is consumed under control of LPGAT1 [PMID 15485873, 16243729, 16704971, 16864775, 18458083].
- Phosphatidylserine is used to produce L-serine, Lecithin, phosphatidylethanolamine.
- S-Adenosyl-L-methionine is used to produce S-adenosyl-L-homocysteine, phosphatidyl-N-methylethanolamine.
- Lecithin is used to produce 1,2-diacyl-sn-glycerol, 2-Lysolecithin, CDP-choline, Phosphatidylserine, fatty acid, phosphatidic acid, sterol ester; choline [PMID 1384468, 1637333, 2123453, 7876145, 9797479, 9837959 and 8 more].
- CMP is used to produce 1,2-diacyl-sn-glycerol, CDP-choline, CDP-diacylglycerol, CDP-ethanolamine, myo-inositol, phosphatidylglycerol, sn-glycerol 3-phosphate.
- 2-Lysolecithin is used to produce Lecithin, choline alfoscerate, coenzyme A, fatty acid.
- PHOSPHOCHOLINE is used to produce ATP, CDP-choline, choline.
- Lecithin is used to produce 1,2-diacyl-sn-glycerol, 2-Lysolecithin, CDP-choline, Phosphatidylserine, fatty acid, phosphatidic acid, sterol ester; choline [PMID 1384468].
- (2R)-CDP-glycerol is used to produce CMP, sn-glycerol 3-phosphate.
- Each of coenzyme A, 1-acyl-sn-glycerol 3-phosphate is used to produce acyl-CoA, sn-glycerol 3-phosphate.
- acetyl-CoA is used to produce acetylcholine, coenzyme A.
- choline is used to produce L-serine, Lecithin, PHOSPHOCHOLINE, coenzyme A; acetylcholine [PMID 1339386, 10861222].
- acetylcholine is used to produce choline [PMID 1517212, 1748670, 10861222, 11053835, 11283752, 18457821]; acetic acid.
- sterol is used to produce 2-Lysolecithin, sterol ester.
- Each of phosphatidyl-N-methylethanolamine, S-adenosyl-L-homocysteine is used to produce S-Adenosyl-L-methionine, phosphatidylethanolamine.
- sn-glycerol 3-phosphate is used to produce 1-(3-sn-phosphatidyl)-sn-glycerol 3-phosphate, 1-acyl-sn-glycerol 3-phosphate, CMP, coenzyme A, dihydroxyacetone phosphate.
- ethanolamine is used to produce L-serine, phosphatidylethanolamine; O-phosphoethanolamine [PMID 11044454, 19915674].
- phosphatidylethanolamine is used to produce 1-acyl-sn-glycero-3-phosphoethanolamine, CDP-ethanolamine, Phosphatidylserine, ethanolamine, fatty acid, phosphatidic acid, phosphatidyl-N-methylethanolamine; S-adenosyl-L-homocysteine [PMID 9989271]; 1,2-diacyl-sn-glycerol [PMID 10191259, 12221122].
- dihydroxyacetone phosphate is used to produce 1-acylglycerone 3-phosphate, FAD, coenzyme A, sn-glycerol 3-phosphate.
- FAD is used to produce dihydroxyacetone phosphate.
- phosphatidic acid is used to produce 1,2-diacyl-sn-glycerol, ATP, CDP-diacylglycerol, Lecithin, phosphatidylethanolamine.
- CDP-choline is used to produce CMP, CTP, Lecithin, PHOSPHOCHOLINE.
- 2-acyl-sn-glycero-3-phosphocholine(1+) is used to produce choline alfoscerate [PMID 8083230, 15944408, 19019078, 19501189, 20705608]; fatty acid.
- CDP-ethanolamine is used to produce CMP, phosphatidylethanolamine.
- 1-phosphatidyl-1D-myo-inositol is used to produce CDP-diacylglycerol, myo-inositol.
- L-serine is used to produce Phosphatidylserine, choline, ethanolamine.
- myo-inositol is used to produce 1-phosphatidyl-1D-myo-inositol, CMP.
- phosphatidylglycerol is used to produce CMP, cardiolipin, glycerol.
- O-phosphoethanolamine is used to produce ATP; ethanolamine [PMID 15175005].
- CTP is used to produce CDP-choline, CDP-diacylglycerol.
- glycerol is used to produce phosphatidylglycerol.
- 1,2-diacyl-sn-glycerol is used to produce CMP, Lecithin, phosphatidic acid; phosphatidylethanolamine [PMID 10191259, 12221122].
- CDP-diacylglycerol is used to produce 1-(3-sn-phosphatidyl)-sn-glycerol 3-phosphate, 1-phosphatidyl-1D-myo-inositol, CMP, CTP, cardiolipin, phosphatidic acid.
- acyl-CoA is used to produce 1-acylglycerone 3-phosphate, 1-phosphatidyl-1D-myo-inositol, Lecithin, Phosphatidylserine, coenzyme A, phosphatidylethanolamine, phosphatidylglycerol; 1-acyl-sn-glycerol 3-phosphate [PMID 17170135, 18238778, 18718904, 19336658]; cardiolipin [PMID 15152008, 19075029, 19737925].
- cardiolipin is used to produce CDP-diacylglycerol, phosphatidylglycerol.
- 1-acyl-sn-glycero-3-phospho-D-myo-inositol is used to produce 1-phosphatidyl-1D-myo-inositol, coenzyme A.
- 2-acyl-sn-glycero-3-phosphoethanolamine is used to produce sn-glycero-3-phosphoethanolamine [PMID 15944408, 19501189]; fatty acid.
- 1-acyl-sn-glycero-3-phosphoethanolamine is used to produce coenzyme A, fatty acid, phosphatidylethanolamine; sn-glycero-3-phosphoethanolamine [PMID 15944408, 19501189].
- 1-(3-sn-phosphatidyl)-sn-glycerol 3-phosphate is used to produce CDP-diacylglycerol, sn-glycerol 3-phosphate.
- 1-acyl-sn-glycero-3-phosphoserine is used to produce Phosphatidylserine, coenzyme A.
- 2-monolysocardiolipin is used to produce coenzyme A; cardiolipin [PMID 14551214, 15152008, 17082194, 19075029, 19416660, 19737925].
- 1-acyl-sn-glycero-3-phosphoglycerol is used to produce coenzyme A, phosphatidylglycerol.
- ACHE controls production of choline [PMID 1517212, 1748670, 11053835, 11283752, 18457821]; acetic acid.
- ADPRM controls production of CMP, sn-glycerol 3-phosphate.
- BCHE controls production of choline [PMID 1748670, 11053835, 18457821]; acetic acid.
- CDIPT controls production of 1-phosphatidyl-1D-myo-inositol, CDP-diacylglycerol, CMP; myo-inositol [PMID 2425833].
- CDS1 controls production of CTP, phosphatidic acid; CDP-diacylglycerol [PMID 9115637].
- Each of CEPT1, CHPT1 controls production of CDP-choline, CDP-ethanolamine, CMP, Lecithin; 1,2-diacyl-sn-glycerol, phosphatidylethanolamine [PMID 10191259, 12221122].
- CHAT controls production of coenzyme A; acetylcholine [PMID 1339386, 10861222].
- CHKA controls production of PHOSPHOCHOLINE, choline, ethanolamine; O-phosphoethanolamine [PMID 11044454, 19915674].
- CRLS1 controls production of CDP-diacylglycerol, CMP, phosphatidylglycerol; glycerol [PMID 16678169]; cardiolipin [PMID 10799718, 16547353, 16678169].
- GNPAT controls production of 1-acylglycerone 3-phosphate, coenzyme A.
- GPAT3 controls production of 1-acyl-sn-glycerol 3-phosphate, acyl-CoA, coenzyme A, sn-glycerol 3-phosphate.
- GPD1L controls production of dihydroxyacetone phosphate, sn-glycerol 3-phosphate.
- GPD2 controls production of FAD, dihydroxyacetone phosphate, sn-glycerol 3-phosphate.
- Each of JMJD7-PLA2G4B, LPCAT4, PLA2G12B, PLA2G2C, PLB1 controls production of 1-acyl-sn-glycero-3-phosphoethanolamine, 2-Lysolecithin, choline alfoscerate, fatty acid, sn-glycero-3-phosphoethanolamine.
- LCAT controls production of 2-Lysolecithin, sterol ester.
- LPCAT3 controls production of Lecithin, coenzyme A.
- LPGAT1 controls production of coenzyme A, phosphatidylglycerol.
- MBOAT1 controls production of Phosphatidylserine, coenzyme A, phosphatidylethanolamine.
- MBOAT7 controls production of 1-phosphatidyl-1D-myo-inositol, coenzyme A.
- PCYT1A controls production of CTP, PHOSPHOCHOLINE; CDP-choline [PMID 9593753].
- PEMT controls production of S-Adenosyl-L-methionine, S-adenosyl-L-homocysteine, phosphatidyl-N-methylethanolamine, phosphatidylethanolamine.
- PGS1 controls production of 1-(3-sn-phosphatidyl)-sn-glycerol 3-phosphate, CDP-diacylglycerol, CMP, sn-glycerol 3-phosphate.
- PHOSPHO1 controls production of PHOSPHOCHOLINE; choline, ethanolamine [PMID 15175005].
- PISD controls production of L-serine, Phosphatidylserine, ethanolamine; phosphatidylethanolamine [PMID 9370338, 15052331].
- Each of PLA2G10, PLA2G12A, PLA2G2D, PLA2G2E, PLA2G2F, PLA2G3, PLA2G5 controls production of 2-Lysolecithin, choline alfoscerate, fatty acid, sn-glycero-3-phosphoethanolamine; 1-acyl-sn-glycero-3-phosphoethanolamine [PMID 2925608, 7060561, 8300559, 9188469, 10455175, 10681567 and 7 more].
- PLA2G1B controls production of 2-Lysolecithin, choline alfoscerate, sn-glycero-3-phosphoethanolamine; 1-acyl-sn-glycero-3-phosphoethanolamine [PMID 2925608, 7060561, 8300559, 9188469, 10455175, 10681567 and 7 more]; fatty acid [PMID 6352085, 14998370].
- PLA2G2A controls production of 2-Lysolecithin, choline alfoscerate, fatty acid, sn-glycero-3-phosphoethanolamine; 1-acyl-sn-glycero-3-phosphoethanolamine [PMID 2925608, 2925633, 7060561, 8300559, 9188469, 9417066 and 18 more].
- PLA2G4A controls production of 2-Lysolecithin, sn-glycero-3-phosphoethanolamine; choline alfoscerate [PMID 8083230, 9430701, 15944408, 19019078, 19501189, 20705608]; 1-acyl-sn-glycero-3-phosphoethanolamine [PMID 2925633, 9417066, 10092647, 10336645, 12359733, 15695510 and 6 more]; fatty acid [PMID 2002059, 9671731, 10359595, 11080672, 12432908, 18641641 and 3 more].
- Each of PLA2G4B, PLA2G4E controls production of 2-Lysolecithin, fatty acid, sn-glycero-3-phosphoethanolamine; choline alfoscerate [PMID 8083230, 15944408, 19019078, 19501189, 20705608]; 1-acyl-sn-glycero-3-phosphoethanolamine [PMID 2925633, 9417066, 10092647, 10336645, 12359733, 15695510 and 6 more].
- PLA2G6 controls production of 2-Lysolecithin, choline alfoscerate, sn-glycero-3-phosphoethanolamine; 1-acyl-sn-glycero-3-phosphoethanolamine [PMID 2925633, 9417066, 10092647, 10336645, 12359733, 15695510 and 6 more]; fatty acid [PMID 9671731, 10359595, 11080672, 12432908, 18641641, 19753100 and 2 more].
- PLD1 controls production of Lecithin, ethanolamine, phosphatidic acid, phosphatidylethanolamine; choline [PMID 1637333, 2123453, 7876145, 8530346, 9140189, 9582313 and 17 more].
- PLPP3 controls production of 1,2-diacyl-sn-glycerol, phosphatidic acid.
- PTDSS1 controls production of L-serine, Lecithin, Phosphatidylserine; choline [PMID 9642289, 19014349].
- PTDSS2 controls production of L-serine, Phosphatidylserine; ethanolamine [PMID 9642289, 19014349]; phosphatidylethanolamine [PMID 19014349].
- SELENOI controls production of CDP-choline, CDP-ethanolamine, CMP, Lecithin; phosphatidylethanolamine [PMID 10191259, 12221122, 17132865]; 1,2-diacyl-sn-glycerol [PMID 10191259, 12221122].
- TAFAZZIN controls production of cardiolipin, coenzyme A.
- Phosphatidylserine reacts with choline, ethanolamine.
- S-Adenosyl-L-methionine reacts with phosphatidylethanolamine.
- Lecithin reacts with CMP, L-serine, sterol.
- CMP reacts with 1-(3-sn-phosphatidyl)-sn-glycerol 3-phosphate, 1-phosphatidyl-1D-myo-inositol, Lecithin, cardiolipin, phosphatidylethanolamine.
- Each of 2-Lysolecithin, dihydroxyacetone phosphate reacts with acyl-CoA.
- Each of PHOSPHOCHOLINE, phosphatidic acid reacts with ADP, CTP.
- Lecithin reacts with L-serine, sterol.
- coenzyme A reacts with 1-acyl-sn-glycerol 3-phosphate.
- acetyl-CoA reacts with choline.
- choline reacts with phosphatidic acid, phosphoric acid.
- phosphatidyl-N-methylethanolamine reacts with S-adenosyl-L-homocysteine.
- sn-glycerol 3-phosphate reacts with CDP-diacylglycerol, FAD, acyl-CoA.
- ethanolamine reacts with phosphatidic acid.
- phosphatidylethanolamine reacts with L-serine, carbon dioxide.
- CDP-choline reacts with 1,2-diacyl-sn-glycerol [PMID 10191259, 10893425, 12216837, 12221122]; diphosphoric acid.
- CDP-ethanolamine reacts with 1,2-diacyl-sn-glycerol.
- ADP reacts with O-phosphoethanolamine.
- Each of myo-inositol, phosphatidylglycerol reacts with CDP-diacylglycerol.
- glycerol reacts with cardiolipin.
- 1,2-diacyl-sn-glycerol reacts with phosphoric acid.
- CDP-diacylglycerol reacts with diphosphoric acid.
- acyl-CoA reacts with 1-acyl-sn-glycero-3-phospho-D-myo-inositol [PMID 18094042, 18772128]; 1-acyl-sn-glycero-3-phosphoethanolamine [PMID 18195019, 18287005, 18458083, 18772128, 18781350, 19351971]; 1-acyl-sn-glycero-3-phosphoserine [PMID 18287005, 18458083, 18772128]; 2-monolysocardiolipin [PMID 15152008, 19075029, 19737925]; 1-acyl-sn-glycero-3-phosphoglycerol [PMID 15485873, 16243729, 16704971, 16864775, 18458083, 20025994].

Genes (48): ACHE, ADPRM, BCHE, CDIPT, CDS1, CEPT1, CHAT, CHKA, CHPT1, CRLS1, GNPAT, GPAT3, GPD1L, GPD2, JMJD7-PLA2G4B, LCAT, LPCAT3, LPCAT4, LPGAT1, MBOAT1, MBOAT7, PCYT1A, PEMT, PGS1, PHOSPHO1, PISD, PLA2G10, PLA2G12A, PLA2G12B, PLA2G1B, PLA2G2A, PLA2G2C, PLA2G2D, PLA2G2E, PLA2G2F, PLA2G3, PLA2G4A, PLA2G4B, PLA2G4E, PLA2G5, PLA2G6, PLB1, PLD1, PLPP3, PTDSS1, PTDSS2, SELENOI, TAFAZZIN
Small molecules (53): (2R)-CDP-glycerol; 1,2-diacyl-sn-glycerol; 1-(3-sn-phosphatidyl)-sn-glycerol 3-phosphate; 1-acyl-sn-glycero-3-phospho-D-myo-inositol; 1-acyl-sn-glycero-3-phosphoethanolamine; 1-acyl-sn-glycero-3-phosphoglycerol; 1-acyl-sn-glycero-3-phosphoserine; 1-acyl-sn-glycerol 3-phosphate; 1-acylglycerone 3-phosphate; 1-phosphatidyl-1D-myo-inositol; 2-Lysolecithin; 2-acyl-sn-glycero-3-phosphocholine(1+); 2-acyl-sn-glycero-3-phosphoethanolamine; 2-monolysocardiolipin; ADP; ATP; CDP-choline; CDP-diacylglycerol; CDP-ethanolamine; CMP; CTP; FAD; L-serine; Lecithin; O-phosphoethanolamine; PHOSPHOCHOLINE; Phosphatidylserine; S-Adenosyl-L-methionine; S-adenosyl-L-homocysteine; acetic acid; acetyl-CoA; acetylcholine; acyl-CoA; carbon dioxide; cardiolipin; choline; choline alfoscerate; coenzyme A; dihydroxyacetone phosphate; diphosphoric acid; ethanolamine; fatty acid; glycerol; myo-inositol; phosphatidic acid; phosphatidyl-N-methylethanolamine; phosphatidylethanolamine; phosphatidylglycerol; phosphoric acid; sn-glycero-3-phosphoethanolamine; sn-glycerol 3-phosphate; sterol; sterol ester